A KEGG ortholog group

Reactions catalysed:
Tyramine + H2O + Oxygen <=> 4-Hydroxyphenylacetaldehyde + Ammonia + Hydrogen peroxide (R02382)
Dopamine + H2O + Oxygen <=> 3,4-Dihydroxyphenylacetaldehyde + Ammonia + Hydrogen peroxide (R04300)

Pathways:
Tyrosine metabolism (map00350)
Metabolic pathways (map01100)

Name of this ortholog: tyramine oxidase subunit A
KEGG ortholog K25271
Symbol: tynA
EC: 1.4.3.-

Cross-references:
COG: COG0665

References:
Arcos M et al. The 3,4-dihydroxyphenylacetic acid catabolon, a catabolic unit for degradation of biogenic amines tyramine and dopamine in Pseudomonas putida U. Environ Microbiol 12:1684-704 (2010) PMID:20482587
